MetaCyc pathway: 5-aminoimidazole ribonucleotide biosynthesis I

6 reactions in ModelSEED biochemistry, ordered through shared intermediates.

1. rxn00790 | 5-phosphoribosylamine:diphosphate phospho-alpha-D-ribosyltransferase (glutamate-amidating) | H2O + L-Glutamine + PRPP => PPi + L-Glutamate + 5-Phosphoribosylamine | EC 2.4.2.14; dG'0 -15.5 +/- 0.7 kcal/mol (eQuilibrator)
2. rxn02895 | 5-Phospho-D-ribosylamine:glycine ligase (ADP-forming) | ATP + Glycine + 5-Phosphoribosylamine <=> ADP + Phosphate + H+ + GAR | EC 6.3.4.13; dG'0 -3.8 +/- 0.6 kcal/mol (eQuilibrator)
3. rxn03004 | 10-Formyltetrahydrofolate:5'-phosphoribosylglycinamide formyltransferase | 10-Formyltetrahydrofolate + GAR <=> H+ + Tetrahydrofolate + N-Formyl-GAR | EC 2.1.2.2
4. rxn03084 | 5'-Phosphoribosylformylglycinamide:L-glutamine amido-ligase (ADP-forming) | H2O + ATP + L-Glutamine + N-Formyl-GAR => ADP + Phosphate + L-Glutamate + H+ + 5'-Phosphoribosylformylglycinamidine | EC 6.3.5.3
5. rxn02937 | 2-(Formamido)-N1-(5-phosphoribosyl)acetamidine cyclo-ligase (ADP-forming) | ADP + Phosphate + H+ + AIR => ATP + 5'-Phosphoribosylformylglycinamidine | EC 6.3.3.1
6. rxn43869 | unnamed reaction | GAR + FORMYL-THF-GLU-N <=> H+ + N-Formyl-GAR + THF-GLU-N | EC 2.1.2.2

Classes: 5-Aminoimidazole Ribonucleotide Biosynthesis; Purine Nucleotide De Novo Biosynthesis; Purine Nucleotide Biosynthesis; Nucleoside and Nucleotide Biosynthesis

Contained in: superpathway of 5-aminoimidazole ribonucleotide biosynthesis; superpathway of purine nucleotides de novo biosynthesis I